Secondary metabolite biosynthesis in Arabidopsis thaliana (Mouse-ear cress)

Class: Secondary metabolite biosynthesis

Member: Cytochrome P450 81F1, gene CYP81F1 (At4g37430), UniProt O65790, EC 1.14.-.-
  Cofactors: heme
  Location: Membrane; Single-pass membrane protein
  Function: Involved in indole glucosinolate biosynthesis. Catalyzes hydroxylation reactions of the glucosinolate indole ring. Converts indol-3-yl-methylglucosinolate (I3M) to 4-hydroxy-indol-3-yl-methylglucosinolate (4OH-I3M) and/or 1-hydroxy-indol-3-yl-methylglucosinolate (1OH-I3M) intermediates. These hydroxy intermediates are converted to 4-methoxy-indol-3-yl-methylglucosinolate (4MO-I3M) and 1-methoxy-indol-3-yl-methylglucosinolate (1MO-I3M) by indole glucosinolate methyltransferase 1 and 2 (IGMT1 and IGMT2).
  Evidence for the pathway: curator inference
Member: Cytochrome P450 81F2, gene CYP81F2 (At5g57220), UniProt Q9LVD6, EC 1.14.-.-
  Cofactors: heme
  Location: Membrane; Single-pass membrane protein
  Function: Involved in indole glucosinolate biosynthesis. Catalyzes hydroxylation reactions of the glucosinolate indole ring. Converts indol-3-yl-methylglucosinolate (I3M) to 4-hydroxy-indol-3-yl-methylglucosinolate (4OH-I3M) and/or 1-hydroxy-indol-3-yl-methylglucosinolate (1OH-I3M) intermediates. These hydroxy intermediates are converted to 4-methoxy-indol-3-yl-methylglucosinolate (4MO-I3M) and 1-methoxy-indol-3-yl-methylglucosinolate (1MO-I3M) by indole glucosinolate methyltransferase 1 and 2 (IGMT1 and IGMT2) (PubMed:21317374). Contributes to defense against the green peach aphid (Myzus persicae), a generalist phloem-feeding herbivore (PubMed:19293369). Required for the biosynthesis of antifungal indole glucosinolate metabolites (PubMed:19095900, PubMed:20408997, PubMed:20605856, PubMed:21317374). Required for the pathogen-induced accumulation of 4MO-I3M, which in turn is activated by the atypical BGLU26/PEN2 myrosinase (PubMed:19095900). Required for the biosynthesis of Trp-derived antifungal compounds and non-host resistance to the necrotrophic fungal pathogen Plectosphaerella cucumerina (PubMed:20408997). Required for resistance to the non-adapted fungal pathogen Colletotrichum gloeosporioides (PubMed:20605856).
  Evidence for the pathway: curator inference
Member: Cytochrome P450 81F3, gene CYP81F3 (At4g37400), UniProt Q0WTF4, EC 1.14.-.-
  Cofactors: heme
  Location: Membrane; Single-pass membrane protein
  Function: Involved in indole glucosinolate biosynthesis. Catalyzes hydroxylation reactions of the glucosinolate indole ring. Converts indol-3-yl-methylglucosinolate (I3M) to 4-hydroxy-indol-3-yl-methylglucosinolate (4OH-I3M) and/or 1-hydroxy-indol-3-yl-methylglucosinolate (1OH-I3M) intermediates. These hydroxy intermediates are converted to 4-methoxy-indol-3-yl-methylglucosinolate (4MO-I3M) and 1-methoxy-indol-3-yl-methylglucosinolate (1MO-I3M) by indole glucosinolate methyltransferase 1 and 2 (IGMT1 and IGMT2).
  Evidence for the pathway: curator inference
Member: Cytochrome P450 81F4, gene CYP81F4 (At4g37410), UniProt Q9SZU1, EC 1.14.-.-
  Cofactors: heme
  Location: Membrane; Single-pass membrane protein
  Function: Involved in indole glucosinolate biosynthesis. Catalyzes hydroxylation reactions of the glucosinolate indole ring. Converts indol-3-yl-methylglucosinolate (I3M) to 1-hydroxy-indol-3-yl-methylglucosinolate (1OH-I3M) intermediate. This hydroxy intermediates is converted to 1-methoxy-indol-3-yl-methylglucosinolate (1MO-I3M) by indole glucosinolate methyltransferase 1 and 2 (IGMT1 and IGMT2).
  Evidence for the pathway: curator inference
Member: Gamma-glutamyl peptidase 1, gene GGP1 (At4g30530), UniProt Q9M0A7, EC 3.4.19.16
  an S-[(1E)-1-(hydroxyimino)-omega-(methylsulfanyl)alkyl]-L-glutathione + H2O = an S-[(1E)-1-(hydroxyimino)-omega-(methylsulfanyl)alkyl]-L-cysteinylglycine + L-glutamate [RHEA:52756] PMID:21712415
  (E)-1-(glutathione-S-yl)-2-(1H-indol-3-yl)acetohydroximate + H2O = (E)-1-(glycyl-L-cystein-S-yl)-2-(1H-indol-3-yl)acetohydroximate + L-glutamate [RHEA:52764] PMID:21712415
  2-(glutathion-S-yl)-2-(1H-indol-3-yl)acetonitrile + H2O = 2-(glycyl-L-cystein-S-yl)-2-(1H-indol-3-yl)acetonitrile + L-glutamate [RHEA:52768] PMID:21712415
  (Z)-1-(glutathione-S-yl)-2-phenylacetohydroximate + H2O = (Z)-1-(glycyl-L-cystein-S-yl)-2-phenylacetohydroximate + L-glutamate [RHEA:52760] PMID:21712415
  Location: Cytoplasm, cytosol
  Evidence for the pathway: curator inference
Member: Gamma-glutamyl peptidase 2, gene GGP2 (At4g30540), UniProt Q9M0A6, EC 3.4.19.16
  an S-[(1E)-1-(hydroxyimino)-omega-(methylsulfanyl)alkyl]-L-glutathione + H2O = an S-[(1E)-1-(hydroxyimino)-omega-(methylsulfanyl)alkyl]-L-cysteinylglycine + L-glutamate [RHEA:52756]
  (E)-1-(glutathione-S-yl)-2-(1H-indol-3-yl)acetohydroximate + H2O = (E)-1-(glycyl-L-cystein-S-yl)-2-(1H-indol-3-yl)acetohydroximate + L-glutamate [RHEA:52764]
  2-(glutathion-S-yl)-2-(1H-indol-3-yl)acetonitrile + H2O = 2-(glycyl-L-cystein-S-yl)-2-(1H-indol-3-yl)acetonitrile + L-glutamate [RHEA:52768]
  (Z)-1-(glutathione-S-yl)-2-phenylacetohydroximate + H2O = (Z)-1-(glycyl-L-cystein-S-yl)-2-phenylacetohydroximate + L-glutamate [RHEA:52760]
  Location: Cytoplasm, cytosol
  Evidence for the pathway: curator inference
Member: Gamma-glutamyl peptidase 3, gene GGP3 (At4g30550), UniProt Q9M0A5, EC 3.4.19.16
  an S-[(1E)-1-(hydroxyimino)-omega-(methylsulfanyl)alkyl]-L-glutathione + H2O = an S-[(1E)-1-(hydroxyimino)-omega-(methylsulfanyl)alkyl]-L-cysteinylglycine + L-glutamate [RHEA:52756] PMID:21712415
  (E)-1-(glutathione-S-yl)-2-(1H-indol-3-yl)acetohydroximate + H2O = (E)-1-(glycyl-L-cystein-S-yl)-2-(1H-indol-3-yl)acetohydroximate + L-glutamate [RHEA:52764] PMID:21712415
  2-(glutathion-S-yl)-2-(1H-indol-3-yl)acetonitrile + H2O = 2-(glycyl-L-cystein-S-yl)-2-(1H-indol-3-yl)acetonitrile + L-glutamate [RHEA:52768] PMID:21712415
  (Z)-1-(glutathione-S-yl)-2-phenylacetohydroximate + H2O = (Z)-1-(glycyl-L-cystein-S-yl)-2-phenylacetohydroximate + L-glutamate [RHEA:52760] PMID:21712415
  Location: Cytoplasm, cytosol
  Evidence for the pathway: curator inference
Member: Gamma-glutamyl peptidase 4, gene GGP4 (At2g23960), UniProt F4INN2, EC 3.4.19.-
  Location: Cytoplasm, cytosol
  Function: Involved in glucosinolate biosynthesis. Hydrolyzes the gamma-glutamyl peptide bond of several glutathione (GSH) conjugates to produce Cys-Gly conjugates related to glucosinolates. The gamma-Glu-Cys-Gly-GSH conjugates are the sulfur-donating molecule in glucosinolate biosynthesis.
  Evidence for the pathway: curator inference
Member: Gamma-glutamyl peptidase 5, gene GGP5 (At2g23970), UniProt O82225, EC 3.4.19.-
  Location: Cytoplasm, cytosol
  Function: Involved in glucosinolate biosynthesis. Hydrolyzes the gamma-glutamyl peptide bond of several glutathione (GSH) conjugates to produce Cys-Gly conjugates related to glucosinolates. The gamma-Glu-Cys-Gly-GSH conjugates are the sulfur-donating molecule in glucosinolate biosynthesis.
  Evidence for the pathway: curator inference
Member: Indole glucosinolate O-methyltransferase 1, gene IGMT1 (At1g21100), UniProt Q9LPU5, EC 2.1.1.-
  Function: Involved in indole glucosinolate biosynthesis. Catalyzes methoxylation reactions of the glucosinolate indole ring. Converts the hydroxy intermediates 4-hydroxy-indol-3-yl-methylglucosinolate (4OH-I3M) and 1-hydroxy-indol-3-yl-methylglucosinolate (1OH-I3M) to 4-methoxy-indol-3-yl-methylglucosinolate (4MO-I3M) and 1-methoxy-indol-3-yl-methylglucosinolate (1MO-I3M), respectively.
  Evidence for the pathway: curator inference
Member: Indole glucosinolate O-methyltransferase 2, gene IGMT2 (At1g21120), UniProt Q9LPU7, EC 2.1.1.-
  Function: Involved in indole glucosinolate biosynthesis. Catalyzes methoxylation reactions of the glucosinolate indole ring. Converts the hydroxy intermediates 4-hydroxy-indol-3-yl-methylglucosinolate (4OH-I3M) and 1-hydroxy-indol-3-yl-methylglucosinolate (1OH-I3M) to 4-methoxy-indol-3-yl-methylglucosinolate (4MO-I3M) and 1-methoxy-indol-3-yl-methylglucosinolate (1MO-I3M), respectively.
  Evidence for the pathway: curator inference
Member: Indole glucosinolate O-methyltransferase 3, gene IGMT3 (At1g21110), UniProt Q9LPU6, EC 2.1.1.-
  Function: Involved in indole glucosinolate biosynthesis. Catalyzes methoxylation reactions of the glucosinolate indole ring. Converts the hydroxy intermediates 4-hydroxy-indol-3-yl-methylglucosinolate (4OH-I3M) and 1-hydroxy-indol-3-yl-methylglucosinolate (1OH-I3M) to 4-methoxy-indol-3-yl-methylglucosinolate (4MO-I3M) and 1-methoxy-indol-3-yl-methylglucosinolate(1MO-I3M), respectively.
  Evidence for the pathway: curator inference
Member: Indole glucosinolate O-methyltransferase 4, gene IGMT4 (At1g21130), UniProt Q9LPU8, EC 2.1.1.-
  Function: Involved in indole glucosinolate biosynthesis. Catalyzes methoxylation reactions of the glucosinolate indole ring. Converts the hydroxy intermediates 4-hydroxy-indol-3-yl-methylglucosinolate (4OH-I3M) and 1-hydroxy-indol-3-yl-methylglucosinolate (1OH-I3M) to 4-methoxy-indol-3-yl-methylglucosinolate (4MO-I3M) and 1-methoxy-indol-3-yl-methylglucosinolate(1MO-I3M), respectively.
  Evidence for the pathway: curator inference
Member: Indole glucosinolate O-methyltransferase 5, gene IGMT5 (At1g76790), UniProt Q9SRD4, EC 2.1.1.-
  Function: Involved in indole glucosinolate biosynthesis. Catalyzes methoxylation reactions of the glucosinolate indole ring. Converts the hydroxy intermediates 4-hydroxy-indol-3-yl-methylglucosinolate (4OH-I3M) and 1-hydroxy-indol-3-yl-methylglucosinolate (1OH-I3M) to 4-methoxy-indol-3-yl-methylglucosinolate (4MO-I3M) and 1-methoxy-indol-3-yl-methylglucosinolate, respectively.
  Evidence for the pathway: curator inference
Member: 3-isopropylmalate dehydrogenase 1, chloroplastic, gene IMDH1 (At5g14200), UniProt Q9FMT1, EC 1.1.1.85
  (2R,3S)-3-isopropylmalate + NAD(+) = 4-methyl-2-oxopentanoate + CO2 + NADH [RHEA:32271] PMID:15849421, PMID:19674406, PMID:20840499
  Cofactors: Mg(2+), Mn(2+)
  Regulation: Regulated by a thiol-based redox modification; oxidation by CuCl(2) leads to a decreased activity.
  Location: Plastid, chloroplast stroma
  Function: Involved in both glucosinolate and leucine biosynthesis; catalyzes the oxidative decarboxylation step in both leucine biosynthesis (primary metabolism) and methionine chain elongation of glucosinolates (specialized metabolism) (PubMed:19493961, PubMed:19674406, PubMed:21697089). Catalyzes the oxidation of 3-carboxy-2-hydroxy-4-methylpentanoate (3-isopropylmalate, 3-IPM) to 3-carboxy-4-methyl-2-oxopentanoate. The product decarboxylates to 4-methyl-2 oxopentanoate (PubMed:15849421, PubMed:20840499). Required during pollen development and involved in embryo sac development (PubMed:20840499). More active on 3-isopropylmalate and NAD(+) than towards D-malate (PubMed:19674406).
  Evidence for the pathway: experimental (PMID:19493961, PMID:19674406)
